OMDM 169
organism not stated, Comparative Toxicogenomics Database, MeSH C538985

OMDM 169 results in decreased activity of protein:
- DAGLA (PMID 19027877)
